Organism: Homo sapiens
Source: miRTarBase
Content: experimentally tested microRNA to target interactions; genes are those of the organism named

Repressed targets with strong evidence (3):
- IL6R (interleukin 6 receptor): Luciferase reporter assay, qRT-PCR; PMID 26455324
- MTPN (myotrophin): Luciferase reporter assay; PMID 26274321
- PGC (progastricsin): Luciferase reporter assay, qRT-PCR; PMID 34093839

Weak evidence from HITS-CLIP, PMID 19536157 (1):
NIPBL

Weak evidence from HITS-CLIP, PMID 21572407 (1):
- CSMD1 (CUB and Sushi multiple domains 1)

Weak evidence from HITS-CLIP, PMID 23313552 (5):
HYCC2 WAC ZBTB41 ZMIZ1 ZNF107

Weak evidence from HITS-CLIP, PMID 23706177 (2):
GNAT1 OLR1

Weak evidence from HITS-CLIP, PMID 23824327 (13):
AP5M1, EPHX4, FLVCR2, FOXP1, JAG2, LHFPL6, MMP16, MOSMO, NDUFS1, NECAB1, PTPRF, RAB3IP, SEC14L1

Weak evidence from HITS-CLIP, PMID 27418678 (4):
USP28, SLC44A1, ACTC1, TSC22D2

Weak evidence from PAR-CLIP, PMID 20371350 (10):
- SMARCA5 (SNF2 related chromatin remodeling ATPase 5)
- H2AZ1 (H2A.Z variant histone 1)
- CREBRF (CREB3 regulatory factor)
- GPR141 (G protein-coupled receptor 141)
- TRA2B (transformer 2 beta homolog)
- HNRNPA2B1 (heterogeneous nuclear ribonucleoprotein A2/B1)
- YY1 (YY1 transcription factor)
- DDX3X (DEAD-box helicase 3 X-linked)
- KRAS (KRas proto-oncogene, GTPase)
- ID4 (inhibitor of DNA binding 4)

Weak evidence from PAR-CLIP, PMID 21572407 (20):
- ATP5MK (ATP synthase membrane subunit k)
- BAG4 (BAG cochaperone 4)
- CITED2 (Cbp/p300 interacting transactivator with ED-rich tail 2)
- CMIP (c-Maf inducing protein)
- DDX3Y (DEAD-box helicase 3 Y-linked)
- FOXO1 (forkhead box O1)
- HNRNPU (heterogeneous nuclear ribonucleoprotein U)
- JAZF1 (JAZF zinc finger 1)
- KLHL15 (kelch like family member 15)
- KLHL28 (kelch like family member 28)
- LMNB2 (lamin B2)
- NUCLEOLIN (nucleolin multifunctional protein)
- PKN2 (protein kinase N2)
- RBM23 (RNA binding motif protein 23)
- RPS3 (ribosomal protein S3)
- SCAMP2 (secretory carrier membrane protein 2)
- STARD3NL (STARD3 N-terminal like)
- TRIB1 (tribbles pseudokinase 1)
- VEZF1 (vascular endothelial zinc finger 1)
- WNT5A (Wnt family member 5A)

Weak evidence from PAR-CLIP, PMID 22012620 (8):
- AMOTL1 (angiomotin like 1)
- MYO10 (myosin X)
- NUP93 (nucleoporin 93)
- RAD23B (RAD23 nucleotide excision repair protein B)
- SIGLEC14 (sialic acid binding Ig like lectin 14)
- TMPRSS12 (transmembrane serine protease 12)
- TOP1MT (DNA topoisomerase I mitochondrial)
- ZNF486 (zinc finger protein 486)

Weak evidence from PAR-CLIP, PMID 22100165 (1):
- SMC3 (structural maintenance of chromosomes 3)

Weak evidence from PAR-CLIP, PMID 22291592 (1):
- PTMA (prothymosin alpha)

Weak evidence from PAR-CLIP, PMID 23446348 (11):
- ANP32B (acidic nuclear phosphoprotein 32 family member B)
- CALM1 (calmodulin 1)
- CALM2 (calmodulin 2)
- CLEC4E (C-type lectin domain family 4 member E)
- CRKL (CRK like proto-oncogene, adaptor protein)
- DNAJB6 (DnaJ heat shock protein family (Hsp40) member B6)
- FBXL3 (F-box and leucine rich repeat protein 3)
- HMGA2 (high mobility group AT-hook 2)
- HMGXB4 (HMG-box containing 4)
- IGF2BP1 (insulin like growth factor 2 mRNA binding protein 1)
- RRAGD (Ras related GTP binding D)

Weak evidence from PAR-CLIP, PMID 23592263 (17):
- CD164 (CD164 molecule)
- CES3 (carboxylesterase 3)
- CKS2 (CDC28 protein kinase regulatory subunit 2)
- FHL2 (four and a half LIM domains 2)
- FIGN (fidgetin, microtubule severing factor)
- HAT1 (histone acetyltransferase 1)
- IVNS1ABP (influenza virus NS1A binding protein)
- MAP3K2 (mitogen-activated protein kinase kinase kinase 2)
- MRPS21 (mitochondrial ribosomal protein S21)
- MT2A (metallothionein 2A)
- PCGF3 (polycomb group ring finger 3)
- RAB5C (RAB5C, member RAS oncogene family)
- RTL8A (retrotransposon Gag like 8A)
- SHMT1 (serine hydroxymethyltransferase 1)
- TACC2 (transforming acidic coiled-coil containing protein 2)
- TFDP1 (transcription factor Dp-1)
- VPS36 (vacuolar protein sorting 36 homolog)

Weak evidence from PAR-CLIP, PMID 24398324 (1):
- MAP7 (microtubule associated protein 7)

Weak evidence from PAR-CLIP, PMID 26701625 (1):
- DKK1 (dickkopf Wnt signaling pathway inhibitor 1)

Weak evidence from PAR-CLIP, PMID 27292025 (3):
PRRC2C, PSD, SLC24A3

microRNA: hsa-let-7c-3p
